AMBRA1
Organism: Homo sapiens
Identifier: Q9C0C7
Protein name: Activating molecule in BECN1-regulated autophagy protein 1

Regulation collected from pathway and interaction resources:
BECN1 (Beclin-1) activates AMBRA1 [ARN, BioGRID, HINT, HPRD, InnateDB, IntAct, Lit-BM-17; PMID 17589504, 20417604, 20562859, 23954414, 33562550, 20711182, 21358617, 23974797, 25438055, 20921139, 24587252, 25499913]
DYNLL1 (Dynein light chain 1, cytoplasmic) inhibits AMBRA1 [ARN, HINT, Lit-BM-17, SIGNOR, SPIKE; PMID 20921139, 35271311, 27173435]
MTOR (Serine/threonine-protein kinase mTOR) inhibits AMBRA1 [PhosphoSite, REACH, SIGNOR, Sparser, iPTMnet; PMID 23524951, 25499913, 24980959]
ULK1 (Serine/threonine-protein kinase ULK1) activates AMBRA1 [ARN, HINT, IntAct, KEGG, PhosphoSite, SIGNOR, SPIKE; PMID 20921139, 23524951, 25438055]
ATG13+RB1CC1+ULK1 complex activates AMBRA1 [SIGNOR; PMID 20921139]
CCNB1+CDK1 complex activates AMBRA1 [SIGNOR; PMID 37584777]
CDK1 (Cyclin-dependent kinase 1) activates AMBRA1 [SIGNOR, iPTMnet; PMID 37584777]
CHUK (Inhibitor of nuclear factor kappa-B kinase subunit alpha) activates AMBRA1 [PhosphoSite, SIGNOR, iPTMnet; PMID 30217973]
DYNLL2 (Dynein light chain 2, cytoplasmic) inhibits AMBRA1 [ARN, SIGNOR; PMID 20921139]
RNF2 (E3 ubiquitin-protein ligase RING2) inhibits AMBRA1 [Lit-BM-17, SIGNOR; PMID 24980959]
AR (Androgen receptor) regulates transcription of AMBRA1 [HTRIdb; PMID 20610535]
FOXP3 (Forkhead box protein P3) regulates transcription of AMBRA1 [HTRIdb; PMID 20554955]
hsa-miR-3653-5p targets the mRNA of AMBRA1 [miRTarBase; PMID 37464439]
hsa-miR-7-5p targets the mRNA of AMBRA1 [miRTarBase; PMID 38393538]
Ubiquitination at Lys45 by RNF2 [SIGNOR; PMID 24980959]
Phosphorylation at Ser52 by MTOR [PhosphoSite, REACH, SIGNOR, Sparser; PMID 24980959, 23524951]
Phosphorylation at Ser465 by ULK1 [PhosphoSite]
Phosphorylation at Ser635 by ULK1 [PhosphoSite]
Phosphorylation at Ser1043 by CHUK [PhosphoSite, SIGNOR; PMID 30217973]
Phosphorylation at Thr1238 by CDK1 [SIGNOR; PMID 37584777]; CCNB1 [SIGNOR; PMID 37584777]
Phosphorylation at Ser1252 by CDK1 [SIGNOR; PMID 37584777]; CCNB1 [SIGNOR; PMID 37584777]
Binding partners, no direction known: ATG3 [SPIKE; PMID 20562859]; ATG4B [SPIKE; PMID 20562859]; BCL2 [IntAct, Lit-BM-17; PMID 21358617]; DDA1 [HINT, SPIKE; PMID 20562859, 35271311]; DDB1 [HINT, SPIKE; PMID 20562859, 35271311, 37993427]; GABARAP [BioGRID, ELM; PMID 25215947, 30217973]; MAP1B [SPIKE; PMID 20562859]; USP11 [SPIKE; PMID 20562859]

Intercellular roles and location: intracellular
SIGNOR pathways: Autophagy